Pathway figure: Post-translational protein modifications in schizophrenia
Paper: Post-translational protein modifications in schizophrenia. Toni M. Mueller, et al. NPJ Schizophr. 2020;6:5. PMC7051976, Fig. 3
Candidate Homo sapiens genes, from OCR of the figure and alias matching: GANAB, CALR, CANX, EDEM1

Caption: Schematic representation of immature N-glycoprotein processing in the ER. After the N-glycan oligosaccharide precursor is attached to a protein substrate, α-glucosidase I (MOGS, red) cleaves the most terminal glucose. Cleavage of the next glucose by α-glucosidase II (GANAB, orange) is regulated by glucosidase II subunit β (PRCKSH, orange), and this intermediate N-glycan conformation allows the N-glycoprotein to interact with chaperone proteins in the calnexin–calreticulin (CNX/CRT) protein folding cycle. While interacting with molecules in the CNX/CRT cycle, ER-localized α-mannosidase I (MAN1A-C, green) cleaves mannose residues. After N-glycoprotein release from the CNX/CRT protein-folding cycle, GANAB/PRCKSH cleaves the final terminal glucose to allow interaction with UDP-glucose:glycoprotein glucosyltransferases (UGGT1/2, blue). UGGT proteins have two main functions: (1) to act as conformation sensors that identify incompletely folded or misfolded proteins and, if the protein is improperly folded, (2) to catalyze the re-addition of a terminal glucose to permit return to the CNX/CRT protein folding cycle. Correctly folded N-glycoproteins are released from the UGGT conformation sensor and can be further modified by MAN1A-C prior to forward trafficking to the Golgi apparatus for maturation into a complex N-glycan structure. If a protein fails to attain the correct tertiary structure and is terminally misfolded, ER degradation-enhancing mannosidases (EDEM1-3, purple) interact with the glycoprotein after release from the UGGT conformation sensor and remove mannose residues to produce a Man6-8GlcNAc2-polypeptide structure which is exported from the ER to be degraded via the ER-associated degradation pathway.
